Pathway figure: Comparison of protein and gene expression studies
Paper: Applying mass spectrometry based proteomic technology to advance the understanding of multiple myeloma. Johann Micallef, et al. J Hematol Oncol. 2010;3:13-13. PMC2868782, F3
Candidate Homo sapiens genes, from OCR of the figure and alias matching: SAFB, POR, MTOR

Caption: Comparison of protein and gene expression studies. Interaction network diagram combining a subset of differentially expressed proteins detected in iTRAQ-MS pilot study, and gene products from two microarray-based gene expression studies investigating bortezomib resistance [,]. Up-regulated (red) and down-regulated (green) proteins in the 8226/R5 cell line from each of the three studies are connected by intermediate interactors (white). Expression of DEK oncogene was observed in both iTRAQ-MS and Mulligan [] studies; proteasome (prosome, macropain) 26S subunit non-ATPase 1 (PSMD1) was expressed in both iTRAQ-MS and Buzzeo [] studies. Integration of the pilot proteomics data with gene expression datasets indicates complimentarity at the protein interaction and pathway level. Differentially expressed proteins (fold-change = 1.5) measured by iTRAQ-MS are shown to interact directly with a number of oncogenic signaling molecules including TP53, c-Myc, NF-kB, STAT, and PI3K, suggesting possible roles as upstream effectors or indicators of anti-apoptotic and/or tumorgenic processes. Other direct interactors of measured proteins include therapeutic targets in multiple myeloma, including PSMB5 (bortezomib), CDK2 (flavopiridol), and RRM2 (fludarabine phosphate). Protein interactions and illustration were generated with Ingenuity Pathways Analysis version 8.0-2602. Protein interactions were restricted to direct types (default selections) with the term "cancer" as a disease annotation in human/mouse/rat and in uncategorized species.
